Pathway: lipoprotein biosynthesis (signal peptide cleavage)
Organism: Sulfurovum sp. (strain NBC37-1)

Class: Protein modification

Member: Lipoprotein signal peptidase, gene lspA (SUN_0066), UniProt A6Q6B7, EC 3.4.23.36
  Release of signal peptides from bacterial membrane prolipoproteins. Hydrolyzes -Xaa-Yaa-Zaa-|-(S,diacylglyceryl)Cys-, in which Xaa is hydrophobic (preferably Leu), and Yaa (Ala or Ser) and Zaa (Gly or Ala) have small, neutral side chains.
  Location: Cell inner membrane; Multi-pass membrane protein
  Function: This protein specifically catalyzes the removal of signal peptides from prolipoproteins.
  Evidence for the pathway: by sequence model
